Itgb3: innate immunity interactions
Curated in InnateDB. Organism: Mus musculus.

Itgb3 physically associates with Prkcb (physical association). anti bait coimmunoprecipitation, platelet, peripheral blood, PMID 18840708
Pla2g4a physically associates with Itgb3 (physical association). anti bait coimmunoprecipitation, platelet, peripheral blood, PMID 18840708